Mtor: innate immunity interactions
Curated in InnateDB. Organism: Mus musculus.

Akt1 interacts with Mtor (physical association). anti bait coimmunoprecipitation, dendritic cell, bone marrow, PMID 17660512
Akt1s1 interacts with Mtor (physical association). coimmunoprecipitation, bone marrow, PMID 19276681
Complex of 3 interactors (phosphorylation reaction). protein kinase assay, embryonic fibroblast cell line, PMID 18411301
Complex of 3 interactors (phosphorylation reaction). protein kinase assay, embryonic fibroblast cell line, PMID 18925875
Complex of 3 interactors (phosphorylation reaction). protein kinase assay, fibroblast, PMID 16221682
Complex of 3 interactors (phosphorylation reaction; Eif4ebp2 as enzyme target). in-gel kinase assay, fibroblast, PMID 16798736
Irs1 interacts with Mtor (physical association). coimmunoprecipitation, fibroblast, embryonic fibroblast cell line, PMID 11287630
Mapkap1 interacts with Mtor (physical association). coimmunoprecipitation, heart, PMID 18851840; coimmunoprecipitation, embryonic fibroblast cell line, PMID 18566586; coimmunoprecipitation, epithelial cell, teratocarcinoma cell line, PMID 18505677; affinity chromatography technology, PMID 18566586; affinity chromatography technology, PMID 18851840
Mlst8 interacts with Mtor (physical association). coimmunoprecipitation, heart, PMID 18851840; coimmunoprecipitation, epithelial cell, teratocarcinoma cell line, PMID 18505677; affinity chromatography technology, PMID 20801936; anti tag coimmunoprecipitation, Embryonic fibroblast, PMID 20801936; affinity chromatography technology, PMID 18851840
Mtor interacts with Rptor (physical association). coimmunoprecipitation, embryonic fibroblast cell line, PMID 17141160; coimmunoprecipitation, fibroblast, PMID 16221682; coimmunoprecipitation, heart, PMID 18851840; coimmunoprecipitation, fibroblast, embryonic fibroblast cell line, PMID 18614546; coimmunoprecipitation, epithelial cell, teratocarcinoma cell line, PMID 18505677; coimmunoprecipitation, embryonic fibroblast cell line, PMID 18439900; coimmunoprecipitation, skeletal muscle myoblast, myoblast cell line, PMID 16760336; coimmunoprecipitation, fibroblast, PMID 18426911; affinity chromatography technology, PMID 20801936; affinity chromatography technology, PMID 18664580; affinity chromatography technology, PMID 18851840
Phosphorylation (phosphorylation reaction). in-gel kinase assay, kidney cell line, PMID 11162588; protein kinase assay, kidney cell line, PMID 11162588
Phosphorylation of Irs1 by Mtor (phosphorylation reaction; Mtor as enzyme, Irs1 as enzyme target). in-gel kinase assay, kidney cell line, PMID 11162588; protein kinase assay, kidney cell line, PMID 11162588
Pml interacts with Mtor (physical association). coimmunoprecipitation, embryonic fibroblast cell line, PMID 16915281; affinity chromatography technology, PMID 16915281
Prr5 interacts with Mtor (physical association). coimmunoprecipitation, epithelial cell, teratocarcinoma cell line, PMID 18505677
Rictor interacts with Mtor (physical association). coimmunoprecipitation, embryonic fibroblast cell line, PMID 17141160; coimmunoprecipitation, fibroblast, PMID 16221682; coimmunoprecipitation, embryonic fibroblast cell line, PMID 18925875; coimmunoprecipitation, heart, PMID 18851840; coimmunoprecipitation, fibroblast, embryonic fibroblast cell line, PMID 18614546; coimmunoprecipitation, epithelial cell, teratocarcinoma cell line, PMID 18505677; coimmunoprecipitation, fibroblast, PMID 18426911; anti bait coimmunoprecipitation, PMID 18664580; affinity chromatography technology, PMID 20801936; anti bait coimmunoprecipitation, Embryonic fibroblast, PMID 20801936; anti bait coimmunoprecipitation, PMID 21045808; affinity chromatography technology, PMID 18664580; affinity chromatography technology, PMID 18851840; anti bait coimmunoprecipitation, PMID 22307628
Telo2 physically interacts with Mtor (physical interaction). anti tag coimmunoprecipitation, embryonic fibroblast cell line, PMID 18160036
Tsc2 interacts with Mtor (physical association). anti tag coimmunoprecipitation, embryonic fibroblast cell line, PMID 18411301
Yy1 interacts with Mtor (physical association). coimmunoprecipitation, embryonic fibroblast cell line, PMID 18046414
Yy1 interacts with Mtor (physical association). coimmunoprecipitation, embryonic fibroblast cell line, PMID 18046414; affinity chromatography technology, PMID 18046414